One subsystem of iAF692, a genome-scale metabolic model of Methanosarcina barkeri str. Fusaro: 3 reactions and 1 gene.

1. ATP maintenance requirement, EC 3.6.1.5, 3.6.3.34, 3.6.3.20, 3.6.3.53, 3.6.3.8, 3.6.3.32, 3.6.4.12, 3.6.3.48, 3.6.3.40, 3.6.3.9, 3.6.3.23, 3.6.3.22, 3.6.3.54, 3.6.3.1, 3.6.1.8, 3.6.3.29, 3.6.3.17, 3.6.3.50, 3.6.3.39, 3.6.3.19, 3.6.3.4, 3.6.3.35, 3.6.3.16, 3.6.4.4, 3.6.3.37, 3.6.4.8, 3.6.3.31, 3.6.3.6, 3.6.4.5, 3.6.3.52, 3.6.3.2, 3.6.3.14, 3.6.3.51, 3.6.3.25, 3.6.3.38, 3.6.3.33, 3.6.3.43, 3.6.4.10, 3.6.4.13, 3.6.3.3, 3.6.3.10, 3.6.3.24, 3.6.3.44, 3.6.3.15, 3.6.3.5, 3.6.1.3, 3.6.1.15, 3.6.4.2, 3.6.4.3, 3.6.3.42, 3.6.3.11, 3.6.3.28, 3.6.3.30, 3.6.4.1, 3.6.4.11, 3.6.3.47, 3.6.4.6, 3.6.3.36, 3.6.3.21, 3.6.3.12, 3.6.3.18, 3.6.3.26, 3.6.3.27, 3.6.3.7, 3.6.4.9, 3.6.4.7, 3.6.3.46, 3.6.3.41, 3.6.3.49
   ATP + H2O => ADP + H+ + Phosphate  (cytosol)

2. Mb biomass 30
   0.002698 2-O-(3'-hydroxy)phytanyl-3-O-phytanyl-sn-glycero-l-phosphoethanolamine + 0.01012 2-O-(3'-hydroxy)phytanyl-3-O-phytanyl-sn-glycerol-1-phospho-3'-sn-glycerol + 0.01349 2-O-(3'-hydroxyl)phytanyl-3-O-phytanyl-sn-glycero-1-phospho-myo-inositol + 0.01147 2-O-(3'-hydroxy)phytanyl-3-O-phytanyl-sn-glycero-l-phosphoserine + 5e-05 Acetyl-CoA + 0.00474 Adenosylcobalamin-HBI + 0.5621 L-Alanine + 0.001 AMP + 0.3237 L-Arginine + 0.2638 L-Asparagine + 0.2638 L-Aspartate + 30.1846 ATP + 6e-06 CoA + 0.0005 Coenzyme b + 0.02056 Coenzyme m + 0.1379 CTP + 0.1002 L-Cysteine + 0.03312 DATP + 0.02153 DCTP + 0.02153 DGTP + 0.000674 2,3-O-phytanyl-sn-glycero-1-phosphoethanolamine + 0.000674 2,3-di-O-phytanyl-sn-glycerol-1-phospho-3'-sn-glycerol + 0.002698 2,3-O-phytanyl-sn-glycero-1-phospho-myo-inositol + 0.001349 2,3-O-phytanyl-sn-glycero-1-phosphoserine + 0.03312 DTTP + 5e-06 Coenzyme F390 (adenosine) + 5e-06 Coenzyme F390 (guanosine) + 4.3e-05 Coenzyme ferredoxin 420-2 (oxidized) + 2.6e-05 Coenzyme ferredoxin 420-3 + 0.000374 Coenzyme ferredoxin 420-4 + 0.000299 Coenzyme ferredoxin 420-5 + 1.1e-05 Coenzyme ferredoxin 420-6 + 1e-06 Coenzyme ferredoxin 420-7 + 0.002 Coenzyme F430 + 0.01619 Glucosaminyl archaetidyl-myo-inositol + 0.288 L-Glutamine + 0.288 L-Glutamate + 0.6704 Glycine + 0.01543 Glycogen + 0.2222 GTP + 30 H2O + 0.02362 Tetrahydrosarcinapterin + 0.1037 L-Histidine + 0.0047 Sym-Homospermidine + 0.3179 L-Isoleucine + 0.493 L-Leucine + 0.3755 L-Lysine + 0.1682 L-Methionine + 0.00215 NAD+ + 5e-05 NADH + 0.00013 NADP+ + 0.0004 NADPH + 0.2027 L-Phenylalanine + 0.2419 L-Proline + 0.0262 Putrescine + 0.2361 L-Serine + 3e-06 Succinyl-CoA + 6.1e-05 5,6,7,8-Tetrahydrofolate + 0.2776 L-Threonine + 0.0622 L-Tryptophan + 0.1509 L-Tyrosine + 0.1489 UTP + 0.4631 L-Valine => 29.998 ADP + 29.9976 H+ + 30 Phosphate + 0.799 Diphosphate  (cytosol)

3. Nucleoside-triphosphatase (ATP), EC 3.6.1.5, 3.6.3.34, 3.6.3.20, 3.6.3.53, 3.6.3.8, 3.6.3.32, 3.6.4.12, 3.6.3.48, 3.6.3.40, 3.6.3.9, 3.6.3.23, 3.6.3.22, 3.6.3.54, 3.6.3.1, 3.6.1.8, 3.6.3.29, 3.6.3.17, 3.6.3.50, 3.6.3.39, 3.6.3.19, 3.6.3.4, 3.6.3.35, 3.6.3.16, 3.6.4.4, 3.6.3.37, 3.6.4.8, 3.6.3.31, 3.6.3.6, 3.6.4.5, 3.6.3.52, 3.6.3.2, 3.6.3.14, 3.6.3.51, 3.6.3.25, 3.6.3.38, 3.6.3.33, 3.6.3.43, 3.6.4.10, 3.6.4.13, 3.6.3.3, 3.6.3.10, 3.6.3.24, 3.6.3.44, 3.6.3.15, 3.6.3.5, 3.6.1.3, 3.6.1.15, 3.6.4.2, 3.6.4.3, 3.6.3.42, 3.6.3.11, 3.6.3.28, 3.6.3.30, 3.6.4.1, 3.6.4.11, 3.6.3.47, 3.6.4.6, 3.6.3.36, 3.6.3.21, 3.6.3.12, 3.6.3.18, 3.6.3.26, 3.6.3.27, 3.6.3.7, 3.6.4.9, 3.6.4.7, 3.6.3.46, 3.6.3.41, 3.6.3.49
   ATP + H2O => ADP + H+ + Phosphate  (cytosol)
   Genes: Mbar_A0278

Subsystem: Biomass and maintenance functions